GPX4 is degraded via chaperone-mediated autophagy (Human).
Organism: Homo sapiens
Type: Gene Ontology causal activity model
Gene products: GPX4, HSPA8, LAMP2

Activities:
1. protein-macromolecule adaptor activity, enabled by HSPA8 [direct assay: PMID 40281343]
   input: GPX4 [PMID 40281343]; LAMP2 [PMID 40281343]
   occurs in: cytoplasm [PMID 17289661]
   part of: chaperone-mediated autophagy (part of positive regulation of ferroptosis) [PMID 40281343]
   provides input for step 2 (LAMP2 protein-macromolecule adaptor activity) [direct assay: PMID 40281343]
2. protein-macromolecule adaptor activity, enabled by LAMP2 [direct assay: PMID 40281343]
   input: GPX4 [PMID 40281343]
   occurs in: lysosomal membrane [PMID 11082038]
   part of: chaperone-mediated autophagy (part of positive regulation of ferroptosis) [PMID 40281343]
   directly negatively regulates (-) step 3 (GPX4 phospholipid-hydroperoxide glutathione peroxidase activity) [direct assay: PMID 40281343]
3. phospholipid-hydroperoxide glutathione peroxidase activity, enabled by GPX4 [direct assay: PMID 40281343]
   part of: negative regulation of ferroptosis [PMID 40281343]